MNXR145001: geranylgeranyl diphosphate reductase

Reaction: geranylgeranyl chlorophyll a (MNXM1107452) + 3 H(+) (MNXM1) + 3 NADPH (MNXM738702) = 3 NADP(+) (MNXM5) + chlorophyll a (MNXM736584)
Mass and charge balanced.
Compounds:
- geranylgeranyl chlorophyll a (MNXM1107452; metacycM:CPD-7005), C55H65MgN4O5, charge -1, SMILES C=CC1=C(C)/C2=C/C3=N/C(=C4\C5=C(C(=O)[C-]4C(=O)OC)C(C)=C4/C=C6\N=C(/C=C/1N2[Mg]N45)C(C)=C6CC)[C@@H](CCC(=O)OC/C=C(\C)CC/C=C(\C)CC/C=C(\C)CCC=C(C)C)[C@@H]3C
- H(+) (MNXM1; mnx:PROTON), H, charge 1, SMILES [H+]
- NADPH (MNXM738702; chebi:57783), C21H26N7O17P3, charge -4, SMILES NC(=O)C1=CN([C@@H]2O[C@H](COP(=O)([O-])OP(=O)([O-])OC[C@H]3O[C@@H](N4C=NC5=C4N=CN=C5N)[C@H](OP(=O)([O-])[O-])[C@@H]3O)[C@@H](O)[C@H]2O)C=CC1
- NADP(+) (MNXM5; chebi:58349), C21H25N7O17P3, charge -3, SMILES NC(=O)C1=CC=C[N+]([C@@H]2O[C@H](COP(=O)([O-])OP(=O)([O-])OC[C@H]3O[C@@H](N4C=NC5=C4N=CN=C5N)[C@H](OP(=O)([O-])[O-])[C@@H]3O)[C@@H](O)[C@H]2O)=C1
- chlorophyll a (MNXM736584; metacycM:CHLOROPHYLL-A), C55H71MgN4O5, charge -1, SMILES C=CC1=C2C=C3C(C)=C(CC)C4=N3~[Mg]35N2C(=C1C)C=C1[C@@H](C)[C@H](CCC(=O)OC/C=C(\C)CCC[C@H](C)CCC[C@H](C)CCCC(C)C)C(=N1~3)C1=C2C(=C(C)C(=C4)N25)C(=O)[C-]1C(=O)OC
EC numbers: 1.3.1.83 (geranylgeranyl diphosphate reductase)

The same reaction in each source database:
- MetaCyc RXN-17428: chlorophyll a + 3 NADP+ <= geranylgeranyl chlorophyll a + 3 NADPH + 3 H+
